Glyoxylate and dicarboxylate metabolism (KEGG pathway; reactions matched in BKMS-react) (part 2 of 2)

48. succinyl-CoA + oxalate = succinate + oxalyl-CoA
   enzyme: oxalate CoA-transferase (EC 2.8.3.2)
   note: natural substrates
   ids: KEGG R01559; MetaCyc OXALATE-COA-TRANSFERASE-RXN; BRENDA BR48128
49. formate + NAD+ = CO2 + NADH + H+
   enzyme: formate dehydrogenase (EC 1.17.1.9) [Saccharomyces cerevisiae S288C FDH1; Escherichia coli K-12 fdoG; Arabidopsis thaliana FDH1]
   note: natural substrates
   ids: KEGG R00519; MetaCyc 1.2.1.2-RXN; SABIO-RK 939; BRENDA BR29391
50. ATP + formate = ADP + formyl phosphate
   enzyme: formate kinase (EC 2.7.2.6); formate-tetrahydrofolate ligase (EC 6.3.4.3) [Homo sapiens MTHFD1, MTHFD1L; Mus musculus Mthfd1, Mthfd1l; Saccharomyces cerevisiae S288C ADE3, MIS1; Arabidopsis thaliana THFS]
   note: natural substrates
   ids: KEGG R00518; MetaCyc FORMATE-KINASE-RXN; BRENDA BR47828
51. ATP + L-glutamate + NH3 = ADP + phosphate + L-glutamine
   enzyme: glutamine synthetase (EC 6.3.1.2) [Homo sapiens GLUL; Mus musculus Glul; Saccharomyces cerevisiae S288C GLN1; Escherichia coli K-12 glnA; Arabidopsis thaliana GLN1-1, GLN1-2, GLN1-3, GLN1-4, GLN1-5, GLN2; Bacillus subtilis subsp. subtilis str. 168 glnA]
   note: natural substrates
   ids: KEGG R00253; MetaCyc GLUTAMINESYN-RXN; SABIO-RK 760; BRENDA BR6443
52. Hydroxypyruvate = 2-hydroxy-3-oxopropanoate
   enzyme: Hydroxypyruvate isomerase (EC 5.3.1.22) [Homo sapiens HYI; Mus musculus Hyi; Escherichia coli K-12 hyi]
   note: natural substrates
   ids: KEGG R01394; MetaCyc RXN0-305; BRENDA BR229
53. hydroxypyruvate = glycolaldehyde + CO2
   enzyme: pyruvate decarboxylase (EC 4.1.1.1) [Arabidopsis thaliana PDC1, PDC2, PDC3, PDC4]; hydroxypyruvate decarboxylase (EC 4.1.1.40)
   note: natural substrates
   ids: KEGG R01393; MetaCyc HYDROXYPYRUVATE-DECARBOXYLASE-RXN; BRENDA BR300
54. Hydroxypyruvate + CO2 <=> Dihydroxyfumarate
   enzyme:  (EC SPONTANEOUS)
   note: non-enzymatic; natural substrates
   ids: KEGG R01390
55. glyoxylate + H2O + O2 = oxalate + H2O2
   enzyme: glyoxylate oxidase (EC 1.2.3.5) [Homo sapiens HAO1; Mus musculus Hao1]; (S)-2-hydroxy-acid oxidase (EC 1.1.3.15) [Homo sapiens HAO1, HAO2; Mus musculus Hao1, Hao2; Arabidopsis thaliana GLO1, GLO2, GLO5, GLO4, GLO3]; L-lactate oxidase (EC 1.1.3.2)
   note: natural substrates
   ids: KEGG R00466; MetaCyc GLYOXYLATE-OXIDASE-RXN; SABIO-RK 901; BRENDA BR29431
56. 2 glyoxylate = 2-hydroxy-3-oxopropanoate + CO2
   enzyme: tartronate-semialdehyde synthase (EC 4.1.1.47) [Escherichia coli K-12 gcl]
   note: natural substrates
   ids: KEGG R00013; MetaCyc GLYOCARBOLIG-RXN; BRENDA BR306
57. glyoxylate + CoA + NADP+ = oxalyl-CoA + NADPH + H+
   enzyme: glyoxylate dehydrogenase (acylating) (EC 1.2.1.17)
   note: natural substrates
   ids: KEGG R00468; MetaCyc GLYOXYLATE-DEHYDROGENASE-ACYLATING-RXN; BRENDA BR36773
58. 2-oxoglutarate + glyoxylate = 2-hydroxy-3-oxoadipate + CO2
   enzyme: 2-hydroxy-3-oxoadipate synthase (EC 2.2.1.5); 2-succinyl-5-enolpyruvyl-6-hydroxy-3-cyclohexene-1-carboxylic-acid synthase (EC 2.2.1.9) [Escherichia coli K-12 menD; Arabidopsis thaliana PHYLLO; Bacillus subtilis subsp. subtilis str. 168 menD]
   note: natural substrates
   ids: KEGG R00474; MetaCyc 2-HYDROXY-3-OXOADIPATE-SYNTHASE-RXN; BRENDA BR37101,BS409552
59. L-serine + glyoxylate = 3-hydroxypyruvate + glycine
   enzyme: glutamine-pyruvate transaminase (EC 2.6.1.15); glycine-oxaloacetate transaminase (EC 2.6.1.35); glycine transaminase (EC 2.6.1.4) [Homo sapiens AADAT; Mus musculus Aadat; Arabidopsis thaliana GGAT1, GGAT2]; alanine-glyoxylate transaminase (EC 2.6.1.44) [Homo sapiens AGXT, AGXT2; Mus musculus Agxt, Agxt2; Saccharomyces cerevisiae S288C AGX1; Arabidopsis thaliana AGT2, AGT3, At3g08860, GGAT1, GGAT2, AGT1]; serine-glyoxylate transaminase (EC 2.6.1.45) [Arabidopsis thaliana AGT1]; serine-pyruvate transaminase (EC 2.6.1.51) [Homo sapiens AGXT; Mus musculus Agxt; Arabidopsis thaliana AGT1]; aromatic-amino-acid-glyoxylate transaminase (EC 2.6.1.60)
   note: natural substrates
   ids: KEGG R00588; MetaCyc SERINE--GLYOXYLATE-AMINOTRANSFERASE-RXN,SERINE-GLYOXYLATE-AMINOTRANSFERASE-RXN; SABIO-RK 987; BRENDA BR47394
60. acetyl-CoA + glyoxylate + H2O = (S)-malate + CoA
   enzyme: malate synthase (EC 2.3.3.9) [Homo sapiens CLYBL; Mus musculus Clybl; Saccharomyces cerevisiae S288C MLS1, DAL7; Escherichia coli K-12 aceB, glcB; Arabidopsis thaliana MLS]; isocitrate lyase (EC 4.1.3.1) [Saccharomyces cerevisiae S288C ICL1; Escherichia coli K-12 aceA; Arabidopsis thaliana ICL]
   note: natural substrates
   ids: KEGG R00472; MetaCyc MALSYN-RXN; SABIO-RK 152; BRENDA BR47548,BS381320
61. 2 acetyl-CoA = CoA + acetoacetyl-CoA
   enzyme: acetyl-CoA C-myristoyltransferase (EC 2.3.1.155) [Homo sapiens SCP2, ACAA1; Mus musculus Scp2, Acaa1a, Acaa1b]; acetyl-CoA C-acyltransferase (EC 2.3.1.16) [Homo sapiens HADHB, SCP2, ACAA1, ACAA2; Mus musculus Hadhb, Scp2, Acaa1a, Acaa1b, Acaa2; Saccharomyces cerevisiae S288C POT1; Escherichia coli K-12 fadA, fadI; Arabidopsis thaliana KAT1, PED1, KAT5; Bacillus subtilis subsp. subtilis str. 168 fadA]; [acyl-carrier-protein] S-acetyltransferase (EC 2.3.1.38) [Homo sapiens FASN; Mus musculus Fasn; Saccharomyces cerevisiae S288C FAS1]; acetyl-CoA C-acetyltransferase (EC 2.3.1.9) [Homo sapiens ACAT2, ACAA1, ACAT1, ACAA2; Mus musculus Acat2, Acaa1a, Acaa1b, Acat1, Acaa2; Saccharomyces cerevisiae S288C ERG10; Escherichia coli K-12 atoB, yqeF; Arabidopsis thaliana ACCT1, ACCT2; Bacillus subtilis subsp. subtilis str. 168 mmgA]; hydroxymethylglutaryl-CoA reductase (NADPH) (EC 1.1.1.34) [Homo sapiens HMGCR; Mus musculus Hmgcr; Saccharomyces cerevisiae S288C HMG1, HMG2; Arabidopsis thaliana HMG1, HMG2]
   note: natural substrates
   ids: KEGG R00238; MetaCyc ACETYL-COA-ACETYLTRANSFER-RXN; SABIO-RK 531; BRENDA BR44092
62. glycine + 2-oxoglutarate = glyoxylate + L-glutamate
   enzyme: alanine transaminase (EC 2.6.1.2) [Homo sapiens GPT, GPT2; Mus musculus Gpt, Gpt2; Saccharomyces cerevisiae S288C ALT1; Escherichia coli K-12 alaA, alaC; Arabidopsis thaliana ALAAT1, ALAAT2, GGAT1, GGAT2]; glycine transaminase (EC 2.6.1.4) [Homo sapiens AADAT; Mus musculus Aadat; Arabidopsis thaliana GGAT1, GGAT2]; branched-chain-amino-acid transaminase (EC 2.6.1.42) [Homo sapiens BCAT1, BCAT2; Mus musculus Bcat1, Bcat2; Saccharomyces cerevisiae S288C BAT1, BAT2; Escherichia coli K-12 ilvE; Arabidopsis thaliana BCAT1, BCAT2, BCAT3, BCAT5, BCAT6; Bacillus subtilis subsp. subtilis str. 168 ilvE, ilvK]; alanine-glyoxylate transaminase (EC 2.6.1.44) [Homo sapiens AGXT, AGXT2; Mus musculus Agxt, Agxt2; Saccharomyces cerevisiae S288C AGX1; Arabidopsis thaliana AGT2, AGT3, At3g08860, GGAT1, GGAT2, AGT1]; 5-aminovalerate transaminase (EC 2.6.1.48) [Escherichia coli K-12 gabT]; aromatic-amino-acid-glyoxylate transaminase (EC 2.6.1.60); kynurenine-oxoglutarate transaminase (EC 2.6.1.7) [Homo sapiens AADAT, GOT2, KYAT1, KYAT3; Mus musculus Aadat, Got2, Kyat1, Kyat3; Saccharomyces cerevisiae S288C ARO9, BNA3]
   note: natural substrates
   ids: KEGG R00372; MetaCyc GLYCINE-AMINOTRANSFERASE-RXN; SABIO-RK 839; BRENDA BR47690
63. 2-Phosphoglycolate + H2O = glycolate + phosphate
   enzyme: phosphoglycolate phosphatase (EC 3.1.3.18) [Homo sapiens PGP; Mus musculus Pgp; Saccharomyces cerevisiae S288C PHO13; Escherichia coli K-12 gph; Arabidopsis thaliana PGLP1A, PGLP1B, PGLP2]; acid phosphatase (EC 3.1.3.2) [Homo sapiens ACP7, ACP5, ACP1, ACP2, ACP3; Mus musculus Acp7, Acp5, Acp1, Acp2, Acp3; Saccharomyces cerevisiae S288C PHO3, PHO5, PHO11, PHO12, DIA3, LTP1; Escherichia coli K-12 aphA; Arabidopsis thaliana PAP10, PAP11, PAP12, PAP13, PAP15, PAP17, PAP18, PAP19, PAP20, PAP21, PAP22, PAP23]; N-acylneuraminate-9-phosphatase (EC 3.1.3.29) [Homo sapiens NANP; Mus musculus Nanp]; 2-phosphosulfolactate phosphatase (EC 3.1.3.71) [Bacillus subtilis subsp. subtilis str. 168 comB]; Bisphosphoglycerate mutase (EC 5.4.2.4) [Homo sapiens PGAM1, PGAM2, PGAM4, BPGM; Mus musculus Pgam1, Pgam2, Bpgm]
   note: natural substrates
   ids: KEGG R01334; MetaCyc GPH-RXN; SABIO-RK 433; BRENDA BR6356
64. glycolaldehyde + NAD+ + H2O = glycolate + NADH + H+
   enzyme: aminobutyraldehyde dehydrogenase (EC 1.2.1.19) [Homo sapiens ALDH1A1, ALDH9A1, ALDH2; Mus musculus Aldh1a1, Aldh9a1, Aldh2; Escherichia coli K-12 patD, puuC; Arabidopsis thaliana ALDH10A8, ALDH10A9]; glycolaldehyde dehydrogenase (EC 1.2.1.21) [Escherichia coli K-12 aldA]; lactaldehyde dehydrogenase (EC 1.2.1.22) [Escherichia coli K-12 aldA]; succinate-semialdehyde dehydrogenase (NAD+) (EC 1.2.1.24) [Homo sapiens ALDH2, ALDH5A1; Mus musculus Aldh2, Aldh5a1; Escherichia coli K-12 puuC; Arabidopsis thaliana ALDH5F1]; aldehyde dehydrogenase (NAD+) (EC 1.2.1.3) [Homo sapiens ALDH1A1, ALDH1B1, ALDH3A2, ALDH3B2, ALDH7A1, ALDH9A1, ALDH2; Mus musculus Aldh1a1, Aldh1a7, Aldh1b1, Aldh3a2, Aldh3b2, Aldh3b3, Aldh7a1, Aldh9a1, Aldh2; Saccharomyces cerevisiae S288C ALD2, ALD3, HFD1; Arabidopsis thaliana ALDH22A1, ALDH2B4, ALDH2B7, ALDH2C4, ALDH3F1, ALDH3H1, ALDH3I1, ALDH7B4; Bacillus subtilis subsp. subtilis str. 168 ywdH, aldX, dhaS, aldY]; aldehyde dehydrogenase (NADP+) (EC 1.2.1.4) [Saccharomyces cerevisiae S288C ALD5, ALD6; Escherichia coli K-12 aldB]; aldehyde dehydrogenase [NAD(P)+] (EC 1.2.1.5) [Homo sapiens ALDH3A1, ALDH3B1; Mus musculus Aldh3a1, Aldh3b1; Saccharomyces cerevisiae S288C ALD4]; fluoroacetaldehyde dehydrogenase (EC 1.2.1.69); betaine-aldehyde dehydrogenase (EC 1.2.1.8) [Homo sapiens ALDH7A1; Mus musculus Aldh7a1; Escherichia coli K-12 betA, betB; Arabidopsis thaliana ALDH10A8, ALDH10A9; Bacillus subtilis subsp. subtilis str. 168 gbsA]
   note: natural substrates
   ids: KEGG R01333; MetaCyc GLYCOLALD-DEHYDROG-RXN; SABIO-RK 434; BRENDA BR36774
65. glycine + tetrahydrofolate + NAD+ = 5,10-methylenetetrahydrofolate + NH3 + CO2 + NADH
   enzyme: aminomethyltransferase (EC 2.1.2.10) [Homo sapiens AMT; Mus musculus Amt; Saccharomyces cerevisiae S288C GCV1; Escherichia coli K-12 gcvT; Arabidopsis thaliana GDCST; Bacillus subtilis subsp. subtilis str. 168 gcvT]; glycine cleavage system (EC 1.4.1.27); glycine dehydrogenase (aminomethyl-transferring) (EC 1.4.4.2) [Homo sapiens GLDC; Mus musculus Gldc; Saccharomyces cerevisiae S288C GCV2; Escherichia coli K-12 gcvP; Arabidopsis thaliana GLDP1, GLDP2; Bacillus subtilis subsp. subtilis str. 168 gcvPA, gcvPB]
   note: multienzyme system   multi-step reaction (see R03425+R04125+R03815); Degradation of glycine to ammonia, CO2 and a C1 unit.; natural substrates, multi-step reaction
   ids: KEGG R01221; MetaCyc GCVMULTI-RXN; SABIO-RK 1451; BRENDA BR53167
66. dihydroxyfumarate = 2-hydroxy-3-oxopropanoate + CO2
   enzyme: dihydroxyfumarate decarboxylase (EC 4.1.1.54)
   note: natural substrates
   ids: KEGG R03127; MetaCyc DIHYDROXYFUMARATE-DECARBOXYLASE-RXN; BRENDA BR314
67. Dihydroxyfumarate <=> 2-Hydroxy-3-oxosuccinate
   enzyme:  (EC SPONTANEOUS)
   note: non-enzymatic; natural substrates
   ids: KEGG R03128; SABIO-RK 2963
68. citrate = cis-aconitate + H2O
   enzyme: 2-methylcitrate dehydratase (2-methyl-trans-aconitate forming) (EC 4.2.1.117); aconitate hydratase (EC 4.2.1.3) [Homo sapiens ACO1, ACO2; Mus musculus Aco1, Aco2; Saccharomyces cerevisiae S288C ACO1; Escherichia coli K-12 acnA, acnB, prpD; Arabidopsis thaliana ACO1, ACO2, ACO3; Bacillus subtilis subsp. subtilis str. 168 citB]; no enzyme assigned
   note: natural substrates
   ids: KEGG R01325; MetaCyc ACONITATEDEHYDR-RXN; SABIO-RK 268; BRENDA BR419
69. oxalyl-CoA = formyl-CoA + CO2
   enzyme: oxalyl-CoA decarboxylase (EC 4.1.1.8) [Escherichia coli K-12 oxc]
   note: natural substrates
   ids: KEGG R01908; MetaCyc OXALYL-COA-DECARBOXYLASE-RXN; SABIO-RK 1962; BRENDA BR339
70. oxalate = formate + CO2
   enzyme: oxalate decarboxylase (EC 4.1.1.2) [Bacillus subtilis subsp. subtilis str. 168 oxdC, oxdD]
   note: natural substrates
   ids: KEGG R00522; MetaCyc OXALATE-DECARBOXYLASE-RXN; SABIO-RK 941; BRENDA BR280
71. oxalate + O2 = 2 CO2 + H2O2
   enzyme: oxalate oxidase (EC 1.2.3.4)
   note: natural substrates
   ids: KEGG R00273; MetaCyc OXALATE-OXIDASE-RXN; SABIO-RK 774; BRENDA BR29430
72. ATP + oxalate + CoA = AMP + diphosphate + oxalyl-CoA
   enzyme: oxalate-CoA ligase (EC 6.2.1.8) [Saccharomyces cerevisiae S288C PCS60; Arabidopsis thaliana AAE3]
   note: natural substrates
   ids: KEGG R01558; MetaCyc OXALATE--COA-LIGASE-RXN; BRENDA BR91
73. 5,10-methylenetetrahydrofolate + glycine + H2O = tetrahydrofolate + L-serine
   enzyme: glycine hydroxymethyltransferase (EC 2.1.2.1) [Homo sapiens SHMT1, SHMT2; Mus musculus Shmt1, Shmt2; Saccharomyces cerevisiae S288C SHM2, SHM1; Escherichia coli K-12 glyA; Arabidopsis thaliana SHM4, SHM5, SHM6, SHM7, SHM1, SHM2, SHM3; Bacillus subtilis subsp. subtilis str. 168 glyA]
   note: natural substrates
   ids: KEGG R00945; MetaCyc GLYOHMETRANS-RXN; SABIO-RK 95; BRENDA BR40573
74. (S)-malate + NAD+ = oxaloacetate + NADH + H+
   enzyme: L-lactate dehydrogenase (EC 1.1.1.27) [Homo sapiens LDHAL6A, LDHAL6B, LDHA, LDHB, LDHC; Mus musculus Ldha, Ldhb, Ldhc; Bacillus subtilis subsp. subtilis str. 168 ldh]; D-lactate dehydrogenase (EC 1.1.1.28) [Escherichia coli K-12 ldhA]; malate dehydrogenase [NAD(P)+] (EC 1.1.1.299); L-2-hydroxycarboxylate dehydrogenase (NAD+) (EC 1.1.1.337); malate dehydrogenase (EC 1.1.1.37) [Homo sapiens MDH1, MDH2, PHGDH; Mus musculus Mdh1, Mdh2; Saccharomyces cerevisiae S288C MDH2, MDH1, MDH3; Escherichia coli K-12 mdh; Arabidopsis thaliana MDH1, MDH2, MDH3, At1g53240, At3g15020, At3g47520, PMDH1, PMDH2; Bacillus subtilis subsp. subtilis str. 168 mdh]; L-2-hydroxycarboxylate dehydrogenase [NAD(P)+] (EC 1.1.1.375); malate dehydrogenase (oxaloacetate-decarboxylating) (EC 1.1.1.38) [Homo sapiens ME2; Mus musculus Me2; Saccharomyces cerevisiae S288C MAE1; Escherichia coli K-12 maeA; Bacillus subtilis subsp. subtilis str. 168 mleA, maeA, malS]; hydroxypyruvate reductase (EC 1.1.1.81) [Homo sapiens GRHPR; Mus musculus Grhpr; Saccharomyces cerevisiae S288C GOR1; Escherichia coli K-12 ghrA, ghrB; Arabidopsis thaliana HPR2, HPR3]; malate dehydrogenase (NADP+) (EC 1.1.1.82) [Arabidopsis thaliana At5g58330]; 3-isopropylmalate dehydrogenase (EC 1.1.1.85) [Saccharomyces cerevisiae S288C LEU2; Escherichia coli K-12 leuB; Arabidopsis thaliana IMDH1, IMDH2, IMDH3; Bacillus subtilis subsp. subtilis str. 168 leuB]; phosphoglycerate dehydrogenase (EC 1.1.1.95) [Homo sapiens PHGDH; Mus musculus Phgdh; Saccharomyces cerevisiae S288C SER33, SER3; Escherichia coli K-12 serA; Arabidopsis thaliana PGDH1, PGDH2, PGDH3; Bacillus subtilis subsp. subtilis str. 168 serA]; diiodophenylpyruvate reductase (EC 1.1.1.96)
   note: natural substrates
   ids: KEGG R00342; MetaCyc MALATE-DEH-RXN,RXN-10813_WOP; SABIO-RK 113; BRENDA BR29300,BS188027
75. acetoacetyl-CoA + NADPH + H+ = (3R)-3-hydroxybutyryl-CoA + NADP+
   enzyme: 3-oxoacyl-[acyl-carrier-protein] reductase (EC 1.1.1.100) [Homo sapiens CBR4, FASN; Mus musculus Cbr4, Fasn; Saccharomyces cerevisiae S288C OAR1, FAS2; Escherichia coli K-12 fabG; Arabidopsis thaliana At1g24360; Bacillus subtilis subsp. subtilis str. 168 fabG]; 3-hydroxybutyryl-CoA dehydrogenase (EC 1.1.1.157) [Bacillus subtilis subsp. subtilis str. 168 mmgB]; acetoacetyl-CoA reductase (EC 1.1.1.36)
   note: natural substrates
   ids: KEGG R01977,R05576; MetaCyc RXN-5901; SABIO-RK 5178; BRENDA BS188074,BS383049
76. glycolate + NAD+ = glyoxylate + NADH + H+
   enzyme: glyoxylate reductase (EC 1.1.1.26) [Saccharomyces cerevisiae S288C GOR1]; L-lactate dehydrogenase (EC 1.1.1.27) [Homo sapiens LDHAL6A, LDHAL6B, LDHA, LDHB, LDHC; Mus musculus Ldha, Ldhb, Ldhc; Bacillus subtilis subsp. subtilis str. 168 ldh]; D-lactate dehydrogenase (EC 1.1.1.28) [Escherichia coli K-12 ldhA]; glycerate dehydrogenase (EC 1.1.1.29) [Arabidopsis thaliana HPR]; glyoxylate reductase (NADP+) (EC 1.1.1.79) [Homo sapiens GRHPR; Mus musculus Grhpr; Saccharomyces cerevisiae S288C GOR1; Escherichia coli K-12 ghrA, ghrB; Arabidopsis thaliana GLYR1, GLYR2, HPR2, HPR3]; glycerol-3-phosphate dehydrogenase (NAD+) (EC 1.1.1.8) [Homo sapiens GPD1L, GPD1; Mus musculus Gpd1l, Gpd1; Saccharomyces cerevisiae S288C GPD1, GPD2; Arabidopsis thaliana DHAPRD, GLY1, At3g07690, GPDHC1]; hydroxypyruvate reductase (EC 1.1.1.81) [Homo sapiens GRHPR; Mus musculus Grhpr; Saccharomyces cerevisiae S288C GOR1; Escherichia coli K-12 ghrA, ghrB; Arabidopsis thaliana HPR2, HPR3]; oxaloglycolate reductase (decarboxylating) (EC 1.1.1.92); glycolate dehydrogenase (EC 1.1.99.14) [Escherichia coli K-12 glcD, glcE, glcF; Bacillus subtilis subsp. subtilis str. 168 glcD, glcF]
   note: natural substrates
   ids: KEGG R00717; MetaCyc GLYCOLATE-REDUCTASE-RXN,RXN-23229_WOP; SABIO-RK 425; BRENDA BR29285
77. glycolate + NADP+ = glyoxylate + NADPH + H+
   enzyme: aldose reductase (EC 1.1.1.21) [Homo sapiens AKR1B1; Mus musculus Akr1b7, Akr1b8, Akr1b1; Saccharomyces cerevisiae S288C GRE3]; gluconate 2-dehydrogenase (EC 1.1.1.215) [Escherichia coli K-12 ghrB; Bacillus subtilis subsp. subtilis str. 168 yvcT]; hydroxyphenylpyruvate reductase (EC 1.1.1.237) [Escherichia coli K-12 hcxB]; glyoxylate reductase (EC 1.1.1.26) [Saccharomyces cerevisiae S288C GOR1]; glyoxylate reductase (NADP+) (EC 1.1.1.79) [Homo sapiens GRHPR; Mus musculus Grhpr; Saccharomyces cerevisiae S288C GOR1; Escherichia coli K-12 ghrA, ghrB; Arabidopsis thaliana GLYR1, GLYR2, HPR2, HPR3]; hydroxypyruvate reductase (EC 1.1.1.81) [Homo sapiens GRHPR; Mus musculus Grhpr; Saccharomyces cerevisiae S288C GOR1; Escherichia coli K-12 ghrA, ghrB; Arabidopsis thaliana HPR2, HPR3]; oxaloglycolate reductase (decarboxylating) (EC 1.1.1.92)
   note: natural substrates
   ids: KEGG R00465; MetaCyc GLYOXYLATE-REDUCTASE-NADP+-RXN,RXN-23229; SABIO-RK 159; BRENDA BR29338
78. glycolate + O2 = glyoxylate + H2O2
   enzyme: alcohol oxidase (EC 1.1.3.13); (S)-2-hydroxy-acid oxidase (EC 1.1.3.15) [Homo sapiens HAO1, HAO2; Mus musculus Hao1, Hao2; Arabidopsis thaliana GLO1, GLO2, GLO5, GLO4, GLO3]
   note: natural substrates
   ids: KEGG R00475; MetaCyc RXN-969; SABIO-RK 907; BRENDA BS257485
79. formyl-CoA + H2O = CoA + formate
   enzyme: formyl-CoA hydrolase (EC 3.1.2.10)
   note: natural substrates
   ids: KEGG R00521; MetaCyc FORMYL-COA-HYDROLASE-RXN; BRENDA BR10670
80. 2 H2O2 = O2 + 2 H2O
   enzyme: no enzyme assigned; chloride peroxidase (EC 1.11.1.10); catalase-peroxidase (EC 1.11.1.21) [Escherichia coli K-12 katG]; catalase (EC 1.11.1.6) [Homo sapiens CAT; Mus musculus Cat; Saccharomyces cerevisiae S288C CTA1, CTT1; Escherichia coli K-12 katE; Arabidopsis thaliana CAT1, CAT2, CAT3; Bacillus subtilis subsp. subtilis str. 168 katA, katE, katX, ydbD]; tyrosinase (EC 1.14.18.1) [Homo sapiens TYR; Mus musculus Tyr]
   note: natural substrates
   ids: KEGG R00009; MetaCyc CATAL-RXN,TRANS-RXN0-474; SABIO-RK 373; BRENDA BR40494
Gene names in square brackets are Swiss-Prot proteins with that EC number.